EC 3.1.8.1: aryldialkylphosphatase (BRENDA) (part 18 of 28)
Reaction: An aryl dialkyl phosphate + H2O = dialkyl phosphate + an aryl alcohol

Source tissue (continued):
- serum; further papers [Tekin Koruk 2012, Abulimite 2015, Tripathy 2017, Lyagin 2016, Blaha-Nelson 2017, Zhang 2018a, Aggarwal 2016, Bajaj 2015, Zhang 2018b]
- serum (PON1 activity is significantly lower in serum from patients with hyperemesis gravidarum than in serum from healthy individuals); Homo sapiens [Aksoy 2009]
- serum (the enzyme is exclusively located on high density lipoprotein in serum); Homo sapiens [Yildiz 2008]
- serum (the enzyme is secreted into the serum); Homo sapiens [Camuzcuoglu 2009a]
- serum (the serum enzyme is secreted to blood from liver); Homo sapiens [Harel 2004]
- skeletal muscle (PON1); Mus musculus [Marsillach 2008]
- skin epithelium (PON1); Mus musculus [Marsillach 2008]
- spermatozoon (PON1); Mus musculus [Marsillach 2008]
- spinal cord (fibre tracts of the spinal cord, PON1); Mus musculus [Marsillach 2008]
- spleen (PON1); Mus musculus [Marsillach 2008]
- stomach (surface epithelium of the stomach, PON1); Mus musculus [Marsillach 2008]
- submandibular gland (acini of the submandibular gland, PON1); Mus musculus [Marsillach 2008]
- thymus (PON1); Mus musculus [Marsillach 2008]
- tongue (tongue epithelium, PON1); Mus musculus [Marsillach 2008]
- trachea (epithelial cells of the trachea, PON1); Mus musculus [Marsillach 2008]

Post-translational modification:
- the deduced rabbit amino acid sequence contains five potential N-glycosylation sites, whereas the human sequence predicts four possible N-glycosylation sites; Homo sapiens, Oryctolagus cuniculus [Hassett 1991]
- glycoprotein; Homo sapiens [Draganov 2005, Kanamori-Kataoka 2009, Schulpis 2008, Hu 2009, Cebi 2015]
- glycoprotein (at least 2 N-linked sugar chains, contains sialic acid residues); Homo sapiens, Oryctolagus cuniculus [Kuo 1995]
- glycoprotein (contains high-mannose N-glycan chains. Enzymatic deglycosylation does not inhibit antioxidant activity of rPON1A); Homo sapiens [Brushia 2001]
- glycoprotein (the enzyme has up to three sugar chains per molecule, and carbohydrate represents 15.8% of the total weight); Homo sapiens [Gan 1991]
- lipoprotein (purified enzyme OPH is modified with the fatty acids palmitate and stearate, identification of fatty acids attached to the enzyme. Mature OPH is linked to myristic and oleic fatty acids); Brevundimonas diminuta [Parthasarathy 2016]
- proteolytic modification (the N-terminal signal peptide of OPH is cleaved off during biosynthesis and therefore cannot serve as a signal anchor. In silico analysis of the OPH signal peptide predicts the existence of both signal peptidase II (SpaseII) and multiple signal peptidase I (SpaseI) cleavage sites in pre-OPH, with the SpaseII cleavage site predicted with the highest level of confidence); Brevundimonas diminuta [Parthasarathy 2016]
- proteolytic modification (the enzyme precursor contains a 36 amino acid N-terminal signal peptide); Plesiomonas sp. [Fu 2004]
- proteolytic modification (the premature enzyme contains a signal peptide that is cleaved off during maturation); Flavobacterium sp. MTCC 2495 [Falahati-Pour 2016]

Variants:
- a PTE mutant dubbed C23 is engineered, exhibiting reversed stereoselectivity and high catalytic efficiency (kcat/KM) for the hydrolysis of the toxic enantiomers of nerve agents VX, CVX, and VR. The other mutants A53, IV-A1, IV-H3, B141, and RD1-G83 are less effective, activities and mutant-substrate docking, overview. The only exception is IV-A1 with amiton. Most variants are highly efficient when hydrolyzing N,N-diisopropyl substrates and were 2fold less efficient with N,N-di-ethyl substrates and 5fold less efficient with N,N-di-methyl substrates; Brevundimonas diminuta [Goldsmith 2016]
- analysis of PON1 polymorphisms, e.g. at residue Q192R, overview; Homo sapiens [Costa 2005a]
- analysis of stucture, and activity and kinetics with chlorpyrifos of genetic variants, 22A11, A1030, A1467, B1368, B2136, and B3561, overview; Escherichia coli K-12 [Cho 2004]
- appropriate amino acid pairs for the introduction of disulfide bridge to improve protein thermostability are selected, engineering of de novo disulfide bridges is explored as a means to increase the thermal stability of enzymes in the rational method of protein engineering. Circular dichroism (CD) spectrometry and intrinsic fluorescence experiments are applied to evaluate the structural changes of mutants compared to the wild-type after introducing disulfide bridge; Brevundimonas diminuta [Farnoosh 2016]
- computational docking study of wild-type and mutant enzymes with the toxic substrates; Brevundimonas diminuta [Bigley 2015]
- construction of a 3-fluorotyrosine-containing enzyme by replacement of Tyr residues, Tyr292, Tyr239, and Tyr248 residues are completely replaced by the fluorinated analogue, while the Tyr156 residue is replaced by 90%, overview, the substitution extends substantially the pH range of action of the fluorine-substituted enzyme compared with the unsubstituted one, the mutant shows increased pH and temperature stability, but reduced activity; Brevundimonas diminuta [Votchitseva 2006b]
- construction of diverse mutant variants by saturation mutagenesis, e.g. mutant 22A11, sequencing of randomly chosen mutants, the mutants show increased activity and altered kinetics compared to the wild-type enzyme, overview; Escherichia coli [Cho 2006]
- construction of genetic variants of OPH wild-type enzyme with altered sbstrate specificities, overview; Escherichia coli K-12 [Cho 2006]
- development of a recombinant production method for the enzyme in Escherichia coli, which can be used for the industrial scale production of rh-PON1 enzymes. The catalytic properties of the refolded enzymes are similar to their soluble counterparts; Homo sapiens [Bajaj 2015]
- evolution of a lactonase into a phosphotriesterase, semi-rational engineering approach is used to design an efficient and thermostable organophosphate hydrolase, starting from enzyme SsoPox from Sulfolobus solfataricus as a lactonase scaffold. In particular, by in vitro evolution of the SsoPox ancillary promiscuous activity, the triple mutant C258L/I261F/W263A is obtained which, retaining its inherent stability, shows an enhancement of its hydrolytic activity on paraoxon up to 300fold. The mutant is tested in formulations of different solvents (methanol or ethanol) or detergents (SDS or a commercial soap) for the cleaning of pesticide-contaminated surfaces. Construction of a chimeric gene ssopox-pte by insertion of 16 conserved residues of pte gene in the ssopox sequence. Recombination by DNA StEP between ssopox-pte chimera and ssopox gene; Saccharolobus solfataricus [Del Giudice 2016]
- exbD and tonB genes of Sphingobium fuliginis are amplified wild-type strain ATCC 27551 from different plasmids, overview; Sphingobium fuliginis [Gudla 2019]
- generation of opd null mutants, strain DS010; Brevundimonas diminuta [Parthasarathy 2016]
- generation of wild-type-like-G3C9-derived PON1 variants 2D8, IIG1, VIID2 and PG11; Homo sapiens [Ashani 2016]
- h-PON1 is a polymorphic enzyme. A random mutagenesis approach is used to increase the organophosphate (OP)-hydrolyzing activity of recombinant enzyme h-PON1. The mutants not only show a 10-340fold increased OP-hydrolyzing activity against different OP substrates but also exhibit differential lactonase and arylesterase activities, molecular docking studies, overview. Random mutagenesis using Escherichia coli XL-1 Red mutator strain. All mutations result in a considerable decrease in the delta-valerolactone-hydrolyzing activity of the enzyme; Homo sapiens [Tripathy 2017]
- increased activity and lifetime of OPH immobilized using layer-by-layer nano self-assembly on silicon microchannels, the polycation used is poly(ethylenimine), the polyanion used is poly(styrenesulfonate), method development and optimization, overview; Homo sapiens [Forrest 2006]
- modulating the active site hydrophobicity is a key element in facilitating the evolution of organophosphatase activity. Molecular dynamics simulations of wild-type and mutant PON1 enzymes, detailed overview; Oryctolagus cuniculus [Blaha-Nelson 2017]
- nanocapsulation of enzyme into enzyme-polyelectrolyte complexes leads to its expected stabilisation and significant improvement of Km and Ksi with methylphosphonic acid; Homo sapiens [Lyagin 2016]
- naturally occurring polymorphism Q192R; Homo sapiens [Bergmeier 2004, James 2004]
- optimization of enzyme production scale-up for establishment of an industrial purification process using SsoPox C258L/I261F/W263A mutant enzyme SsoPox 3 M, set up of high cell density fermentation strategies; Saccharolobus solfataricus [Restaino 2018]
- optimization of enzyme production scale-up for establishment of an industrial purification process using wild-type SacPox enzyme, set up of high cell density fermentation strategies. The enzyme is employable in cleaning organophosphates from different surfaces like glass, tissues, and fruits, also in presence of surfactants and even when dissolved in tap water; Sulfolobus acidocaldarius [Restaino 2018]
- replacement of the catalytic serine with the diethylphosphoserine from the structure of the phosphorylated wild-type enzyme (PDB ID 4FNM), molecular dynamics simulations; Lucilia cuprina [Mabbitt 2016]
- the catalytic efficiency of the recombinant human paraoxonase 1 fused to human immunoglobulin Fc domain, i.e. recombinant PON1-hFc, towards diisopropyl fluorophosphate (DFP) and paraoxon hydrolysis is 1.63 and 1.24fold higher, respectively, than the recombinant human wild-type PON1; Homo sapiens [Yun 2017]
- the lactonase SsoPox is engineered for higher phosphotriesterase activity using structure-based combinatorial libraries. By comparing structures of enzymes with similar topology, it is possible to redesign, using modelling tools, the active site cavity of SsoPox to mimic as closely as possible that of enzyme BdPTE from Brevundimonas diminuta. Some enzyme mutants are also capable of degrading fensulfothion, which is reported to be an inhibitor for the wild-type enzyme, as well as others that are not substrates of the starting template or previously reported W263 mutants. Structure-based identification of mutations, structure-activity analysis of wild-type and mutant enzymes, overview. Construction of SsoPox monovariants alphasA1, alphasA6, alphasB5, alphasC6 and alphasD6; Saccharolobus solfataricus [Jacquet 2017]
- the presence of a (His)6-tag at the N-terminus and at both the N- and C-termini decreases the enzymatic activity of the recombinant protein. The activity is unaffected by the presence of a (His)6-tag at its C-terminus; Homo sapiens [Bajaj 2014]
- transformation of Pseudomnas putida with the opd gene and the 4-nitrophenyl PNP operon allows the engineered organism to utilize parathion as sole source of carbon and energy, overview; Pseudomonas putida [Walker 2002]
- transformation of strain JS444 with a surface anchor system derive from Pseudomonas syringae leads to cell surface-taregeted expression of the enzyme reducing the limitations on substrate uptake, the engineered cells show improved degradation of organophosphorus pesticides and 4-nitrophenol, evaluation, overview; Pseudomonas putida [Lei 2005]
- variant 3B3 hydrolyzes almost exclusively the RP isomer whereas variant 3D8 is capable of hydrolyzing both RP and SP enantiomers. Variant 3B3 displays even greater stereo-specificity towards the RP enantiomers as the wild-type and mutant H115W; synthetic construct [Ashani 2010]
- 185X (construction of diverse mutants with polymorphism at residue 185 showing altered activities with substrate methyl parathion and paraoxon, overview); Escherichia coli K-12 [Cho 2006]
- A14T/A80V/K185R (naturally occurring OPH genetic variant B1368, the variant shows altered kinetics with chlorpyrifos compared to the wild-type enzyme); Escherichia coli K-12 [Cho 2004]
- A14T/A80V/K185R/H254R/I274N (naturally occurring OPH genetic variant B2136, the variant shows altered kinetics with chlorpyrifos compared to the wild-type enzyme); Escherichia coli K-12 [Cho 2004]
- A14T/A80V/K185R/H257Y/I274N (OPH genetic variant 22A11, constructed by site directed mutagenesis, the variant shows altered kinetics compared to the wild-type enzyme); Escherichia coli K-12 [Cho 2006]
- A14T/A80V/K185R/H257Y/I274N (naturally occurring OPH genetic variant 22A11, the variant shows altered kinetics with chlorpyrifos compared to the wild-type enzyme); Escherichia coli K-12 [Cho 2004]
- A14T/A80V/K185R/H257Y/I274N (random saturation mutagenesis, variant 2H2, increased activity and altered kinetics compared to the wild-type enzyme); Escherichia coli [Cho 2006]
- A14T/A80V/K185R/I274N (naturally occurring OPH genetic variant A1030, the variant shows altered kinetics with chlorpyrifos compared to the wild-type enzyme); Escherichia coli K-12 [Cho 2004]
- A14T/L17P/A80V/V116I/K185R/A203T/I274N/P342S (naturally occurring OPH genetic variant B3561, the variant shows altered kinetics with chlorpyrifos compared to the wild-type enzyme); Escherichia coli K-12 [Cho 2004]
- A14T/R67H/A80V/L87S/Q148R/K185R (naturally occurring OPH genetic variant A1467, the variant shows altered kinetics with chlorpyrifos compared to the wild-type enzyme); Escherichia coli K-12 [Cho 2004]
- A204C/T234C (site-directed mutagenesis, Ala204 and Thr234 are located on the alpha-helices and gamma turn, respectively, thermostability of the mutant enzyme is increased compared to the wild-type, due to increased rigidity); Brevundimonas diminuta [Farnoosh 2016]
- A80V (OPH genetic variant 2H2, site directed mutagenesis, the variant shows altered kinetics compared to the wild-type enzyme); Escherichia coli K-12 [Cho 2006]
- A80V/F132C/K185R/D208G/H257W/I274N/R319S (the mutant shows increased specific activity with demethon-S methyl and malathion compared to the wild type enzyme); Flavobacterium sp. [Schofield 2010]
- A80V/F132D/K185R/D208G/H257W/I274N/R319S (the mutant shows increased specific activity with demethon-S methyl and malathion compared to the wild type enzyme); Flavobacterium sp. [Schofield 2010]
- A80V/F132V/K185R/H254Q/H257Y/I274N (site-directed mutagenesis); Brevundimonas diminuta [Bigley 2015]
- A80V/F132V/K185R/H254Q/H257Y/I274N/S308L (site-directed mutagenesis, the mutant combines expression-enhancing mutations (A80V/K185R/I274N) with additional changes in the active site to achieve a high kcat/Km for the hydrolysis of the SP-enantiomer of ethyl-S-(2-diisopropylaminoethyl)methylphosphonothiolate, i.e. VX. Three-dimensional structure, overview); Brevundimonas diminuta [Bigley 2015]
- A80V/I106C/F132V/K185R/H254Q/H257Y/I274N (site-directed mutagenesis); Brevundimonas diminuta [Bigley 2015]
- A80V/I106C/F132V/K185R/H254Q/H257Y/I274N/S308L (site-directed mutagenesis); Brevundimonas diminuta [Bigley 2015]
- A80V/I106G/F132V/K185R/H254Q/H257Y/I274N (site-directed mutagenesis); Brevundimonas diminuta [Bigley 2015]
- A80V/I106G/F132V/K185R/H254Q/H257Y/I274N/S308L (site-directed mutagenesis); Brevundimonas diminuta [Bigley 2015]
- A80V/I106V/F132D/K185R/D208G/H257W/I274N/R319S (the mutant shows increased specific activity with VX, demethon-S methyl and malathion compared to the wild type enzyme); Flavobacterium sp. [Schofield 2010]
- A80V/I106V/F132D/K185R/D208G/H257W/I274N/S308L/R319S (mutant constructed fo expression of soluble and active enzyme); Flavobacterium sp. [Jeong 2014]
- A80V/I106V/F132D/K185R/D208G/H257W/I274N/S308L/R319S (the specific activity of the mutant is improved 26, 35 and 42fold against VX, malathion and demeton-S methyl, respectively, compared to the wild type); Flavobacterium sp. [Schofield 2010]
- A80V/I274N/K185R (site-directed mutagenesis, increased activity and altered kinetics compared to the wild-type enzyme); Escherichia coli [Cho 2006]
- A80V/K185R/D208G/H257W/I274N/R319S (the mutant shows increased specific activity with demethon-S methyl and malathion compared to the wild type enzyme); Flavobacterium sp. [Schofield 2010]
- A80V/K185R/D208G/I274N/R319S (the mutant shows increased specific activity with demethon-S methyl and malathion compared to the wild type enzyme); Flavobacterium sp. [Schofield 2010]
- A80V/S365P (random saturation mutagenesis, variant 2H2, increased activity and altered kinetics compared to the wild-type enzyme); Escherichia coli [Cho 2006]
- C105S (mutant shows 24.0% activity compared to the wild type enzyme); Saccharolobus solfataricus [Park 2008]
- C107S (mutant shows 30.8% activity compared to the wild type enzyme); Saccharolobus solfataricus [Park 2008]
- C129S (mutant shows 3.6% activity compared to the wild type enzyme); Saccharolobus solfataricus [Park 2008]
- C24S (site-directed mutagenesis, mutation of the invariant cysteine residue in the lipobox motif of the OPH signal peptide); Brevundimonas diminuta [Parthasarathy 2016]
- C258A (site-directed mutagenesis, active site mutant, the mutant shows altered substrate specificity compared to the wild-type enzyme); Saccharolobus solfataricus [Jacquet 2017]
- C258L (site-directed mutagenesis, active site mutant, the mutant shows altered substrate specificity compared to the wild-type enzyme); Saccharolobus solfataricus [Jacquet 2017]
- C258L/I261F/W263A (site-directed mutagenesis, in vitro evolution, the mutant activity is promiscuous. The combination of C258L, I261F, and W263A mutations in the SsoPox triple mutant improves the hydrolytic specific activity in terms of kcat/KM toward paraoxon 12fold, the kcat 294fold compared to wild-type SsoPox, while the KM value increases); Saccharolobus solfataricus [Del Giudice 2016]
- C258L/I261F/W263A (site-directed mutagenesis, mutant SsoPox 3 M); Saccharolobus solfataricus [Restaino 2018]
- C258L/I261F/W263A (site-directed mutagenesis, mutant alphasA1, the mutant shows altered substrate specificity compared to the wild-type enzyme); Saccharolobus solfataricus [Jacquet 2017]
- C283A (retains enzymatic activity, not inactivated by p-hydroxymercuribenzoate); Homo sapiens [Sorenson 1995]
- C283S (retains enzymatic activity, not inactivated by p-hydroxymercuribenzoate); Homo sapiens [Sorenson 1995]
- C284D (no enzymic activity); Homo sapiens [Yeung 2004]
- C284D (site-directed mutagenesis, inactive mutant); Homo sapiens [Yeung 2004]
- D141T (site-directed mutagenesis, the mutant enzyme shows increased phosphotriesterase activity compared to the wild-type); Saccharolobus solfataricus [Del Giudice 2016]
- D183N (the mutant disfavors paraoxon binding due to its charged nature and possible electrostatic repulsion with the phosphate group of paraoxon); Homo sapiens [Hu 2009]
- D229N/N120D (site-directed mutagenesis, the mutation reorientates the electrostatic environment around the catalytic calcium, inactive mutant); Loligo vulgaris [Blum 2006]
- D229N/N175D (site-directed mutagenesis, the mutation reorientates the electrostatic environment around the catalytic calcium, inactive mutant); Loligo vulgaris [Blum 2006]
- D233A (site-directed mutagenesis, structure and kinetics of the mutant enzyme with different bound metal ions compared to the wild-type enzyme, overview); Brevundimonas diminuta [Aubert 2004]
- D233N (site-directed mutagenesis, structure and kinetics of the mutant enzyme with different bound metal ions compared to the wild-type enzyme, overview); Brevundimonas diminuta [Aubert 2004]
- D251N (mutant shows 0.6% activity compared to the wild type enzyme); Saccharolobus solfataricus [Park 2008]
- D269E (no enzymic activity); Homo sapiens [Yeung 2004]
- D269E (site-directed mutagenesis, inactive mutant); Homo sapiens [Yeung 2004]
- D269N (site-directed mutagenesis, the mutant possesses measurable lactonase and paraoxonase activity); Oryctolagus cuniculus [Zhang 2018a]
- D269N site-directed mutagenesis, the mutant possesses measurable lactonase and paraoxonase activity; Oryctolagus cuniculus [Zhang 2018b]
- D270X (site-directed mutagenesis, mutation of the residue stabilizes the PON1-paraoxon substrate binding reducing the leaving group elimination rate. Effects of Asn270 mutation on enzymatic structure, overview); Oryctolagus cuniculus [Zhang 2018a]
- D270X site-directed mutagenesis, mutation of the residue stabilizes the PON1-paraoxon substrate binding reducing the leaving group elimination rate. Effects of Asn270 mutation on enzymatic structure, overview; Oryctolagus cuniculus [Zhang 2018b]
- D301A (site-directed mutagenesis, structure and kinetics of the mutant enzyme with different bound metal ions compared to the wild-type enzyme, overview); Brevundimonas diminuta [Aubert 2004]
- D301N (site-directed mutagenesis, structure and kinetics of the mutant enzyme with different bound metal ions compared to the wild-type enzyme, overview); Brevundimonas diminuta [Aubert 2004]
- D54N (no enzymic activity); Homo sapiens [Yeung 2004]
- D54N (site-directed mutagenesis, inactive mutant); Homo sapiens [Yeung 2004]
- E14K (Tm-value for the mutant enzyme is 6°C lower than wild-type Tm-value. The efficiency of methyl paraoxon hydrolysis is similar for wild-type and the mutants, whereas the mutants exhibit higher catalytic efficiency against ethyl-paraoxon than the wild-type. The mutants exhibit a heavily reduced N-acyl-homoserine lactonase-, delta-lactonase- and gamma-lactonase activity); Sulfolobus islandicus [Hiblot 2012a]
- E14K/Y34Q (Tm-value for the mutant enzyme is 4°C lower than wild-type Tm-value. The efficiency of methyl paraoxon hydrolysis is similar for wild-type and the mutants, whereas the mutants exhibit higher catalytic efficiency against ethyl-paraoxon than the wild-type. The mutants exhibit a heavily reduced N-acyl-homoserine lactonase-, delta-lactonase- and gamma-lactonase activity); Sulfolobus islandicus [Hiblot 2012a]
- E21Q/N120D (site-directed mutagenesis, inactive mutant); Loligo vulgaris [Blum 2006]
- E21Q/N175D (site-directed mutagenesis, inactive mutant); Loligo vulgaris [Blum 2006]
- E313A (site-directed mutagenesis, the mutant enzyme shows altered kinetics compared to the wild-type enzyme); Homo sapiens [Yeung 2004]
- E313A (slightly decreased activity); Homo sapiens [Yeung 2004]
- E314A (enzymic activity similar to wild-type); Homo sapiens [Yeung 2004]
- E314A (site-directed mutagenesis, the mutant enzyme shows slightly altered kinetics compared to the wild-type enzyme); Homo sapiens [Yeung 2004]
- E53Q (site-directed mutagenesis, the mutant possesses measurable lactonase and paraoxonase activity); Oryctolagus cuniculus [Zhang 2018a]
- E53Q site-directed mutagenesis, the mutant possesses measurable lactonase and paraoxonase activity; Oryctolagus cuniculus [Zhang 2018b]
- enzyme variants with improved degradation of methyl parathion by DNA shuffling; Escherichia coli [Cho 2002]
- F132G (the mutant shows decreased catalytic efficiency compared to the wild type enzyme); Homo sapiens [Tsai 2010]
- F132V/H254Q/H257F (site-directed mutagenesis); Brevundimonas diminuta [Bigley 2015]
- F132V/H254Q/H257F/S308L (site-directed mutagenesis); Brevundimonas diminuta [Bigley 2015]
- F222A (site-directed mutagenesis, inactive mutant); Homo sapiens [Yeung 2004]
- F222D (no enzymic activity); Homo sapiens [Yeung 2004]
- F222D (site-directed mutagenesis, inactive mutant); Homo sapiens [Yeung 2004]
- F222D (the mutation abolishes both esterase and PON activity of PON1); Homo sapiens [Hu 2009]
- F222Y (hydrolysis of phenyl acetate, but not of paraoxon); Homo sapiens [Yeung 2005]
- F222Y (increased activity with phenyl acetate, no activity with paraoxon); Homo sapiens [Yeung 2004]
- F222Y (site-directed mutagenesis, the mutant enzyme shows altered kinetics compared to the wild-type enzyme); Homo sapiens [Yeung 2004]
- F222Y (the mutation abolishes the PON activity of PON1 but retains the esterase activity with a 1.5fold increase in KM for phenyl acetate); Homo sapiens [Hu 2009]

References:
[Gan 1991] Gan, K.N.; Smolen, A.; Eckerson, H.W.; La Du, B.N. Purification of human serum paraoxonase/arylesterase. Evidence for one esterase catalyzing both activities (1991), Drug Metab. Dispos., 19, 100-106.
[Hassett 1991] Hassett, C.; Richter, R.J.; Humbert, R.; Chapline, C.; Crabb, J.W.; Omiecinski, C.J.; Furlong, C.E. Characterization of cDNA clones encoding rabbit and human serum paraoxonase: the mature protein retains its signal sequence (1991), Biochemistry, 30, 10141-10149.
[Cho 2002] Cho, C.M.H.; Mulchandani, A.; Chen, W. Bacterial cell surface display of organophosphorus hydrolase for selective screening of improved hydrolysis of organophosphate nerve agents (2002), Appl. Environ. Microbiol., 68, 2026-2030.
[Sorenson 1995] Sorenson, R.C.; Primo-Parmo, S.L.; Kuo, C.L.; Adkins, S.; Lockridge, O.; La Du, B.N. Reconsideration of the catalytic center and mechanism of mammalian paraoxonase/arylesterase (1995), Proc. Natl. Acad. Sci. USA, 92, 7187-7191.
[Kuo 1995] Kuo, C.L.; La Du, B.N. Comparison of purified human and rabbit serum paraoxonases (1995), Drug Metab. Dispos., 23, 935-944.
[Brushia 2001] Brushia, R.J.; Forte, T.M.; Oda, M.N.; La Du, B.N.; Bielicki, J.K. Baculovirus-mediated expression and purification of human serum paraoxonase 1A (2001), J. Lipid Res., 42, 951-958.
[Cho 2004] Cho, C.M.; Mulchandani, A.; Chen, W. Altering the substrate specificity of organophosphorus hydrolase for enhanced hydrolysis of chlorpyrifos (2004), Appl. Environ. Microbiol., 70, 4681-4685.
[Aubert 2004] Aubert, S.D.; Li, Y.; Raushel, F.M. Mechanism for the hydrolysis of organophosphates by the bacterial phosphotriesterase (2004), Biochemistry, 43, 5707-5715.
[Yeung 2004] Yeung, D.T.; Josse, D.; Nicholson, J.D.; Khanal, A.; McAndrew, C.W.; Bahnson, B.J.; Lenz, D.E.; Cerasoli, D.M. Structure/function analyses of human serum paraoxonase (HuPON1) mutants designed from a DFPase-like homology model (2004), Biochim. Biophys. Acta, 1702, 67-77.
[Lei 2005] Lei, Y.; Mulchandani, A.; Chen, W. Improved degradation of organophosphorus nerve agents and p-nitrophenol by Pseudomonas putida JS444 with surface-expressed organophosphorus hydrolase (2005), Biotechnol. Prog., 21, 678-681.
[Bergmeier 2004] Bergmeier, C.; Siekmeier, R.; Gross, W. Distribution spectrum of paraoxonase activity in HDL fractions (2004), Clin. Chem., 50, 2309-2315.
[Costa 2005a] Costa, L.G.; Cole, T.B.; Vitalone, A.; Furlong, C.E. Measurement of paraoxonase (PON1) status as a potential biomarker of susceptibility to organophosphate toxicity (2005), Clin. Chim. Acta, 352, 37-47.
[Yeung 2005] Yeung, D.T.; Lenz, D.E.; Cerasoli, D.M. Analysis of active-site amino-acid residues of human serum paraoxonase using competitive substrates (2005), FEBS J., 272, 2225-2230.
[James 2004] James, R.W.; Deakin, S.P. The importance of high-density lipoproteins for paraoxonase-1 secretion, stability, and activity (2004), Free Radic. Biol. Med., 37, 1986-1994.
[Draganov 2005] Draganov, D.I.; Teiber, J.F.; Speelman, A.; Osawa, Y.; Sunahara, R.; La Du, B.N. Human paraoxonases (PON1, PON2, and PON3) are lactonases with overlapping and distinct substrate specificities (2005), J. Lipid Res., 46, 1239-1247.
[Harel 2004] Harel, M.; Aharoni, A.; Gaidukov, L.; Brumshtein, B.; Khersonsky, O.; Meged, R.; Dvir, H.; Ravelli, R.B.G.; McCarthy, A.; Toker, L.; Silman, I.; Sussman, J.L.; Tawfik, D.S. Structure and evolution of the serum paraoxonase family of detoxifying and anti-atherosclerotic enzymes (2004), Nat. Struct. Mol. Biol., 11, 412-419.
[Cho 2006] Cho, C.M.H.; Mulchandani, A.; Chen, W. Functional analysis of organophosphorus hydrolase variants with high degradation activity towards organophosphate pesticides (2006), Protein Eng. Des. Sel., 19, 99-105.
[Fu 2004] Fu, G.; Cui, Z.; Huang, T.; Li, S. Expression, purification, and characterization of a novel methyl parathion hydrolase (2004), Protein Expr. Purif., 36, 170-176.
[Walker 2002] Walker, A.W.; Keasling, J.D. Metabolic engineering of Pseudomonas putida for the utilization of parathion as a carbon and energy source. (2002), Biotechnol. Bioeng., 78, 715-721.
[Forrest 2006] Forrest, S.R.; Elmore, B.B.; Palmer, J.D. Activity and lifetime of organophosphorous hydrolase (OPH) immobilized using layer-by-layer nano self-assembly on silicon microchannels (2006), Catal. Today, 120, 30-34.
[Blum 2006] Blum, M.M.; Loehr, F.; Richardt, A.; Rueterjans, H.; Chen, J.C. Binding of a designed substrate analogue to diisopropyl fluorophosphatase: implications for the phosphotriesterase mechanism (2006), J. Am. Chem. Soc., 128, 12750-12757.
[Votchitseva 2006b] Votchitseva, Y.A.; Efremenko, E.N.; Varfolomeyev, S.D. Insertion of an unnatural amino acid into the protein structure: preparation and properties of 3-fluorotyrosine-containing organophosphate hydrolase (2006), Russ. Chem. Bull., 55, 369-374.
[Kanamori-Kataoka 2009] Kanamori-Kataoka, M.; Seto, Y. Paraoxonase activity against nerve gases measured by capillary electrophoresis and characterization of human serum paraoxonase (PON1) polymorphism in the coding region (Q192R) (2009), Anal. Biochem., 385, 94-100.
[Schulpis 2008] Schulpis, K.H.; Barzeliotou, A.; Papadakis, M.; Rodolakis, A.; Antsaklis, A.; Papassotiriou, I.; Vlachos, G.D. Maternal chronic hepatitis B virus is implicated with low neonatal paraoxonase/arylesterase activities (2008), Clin. Biochem., 41, 282-287.
[Yildiz 2008] Yildiz, A.; Gur, M.; Demirbag, R.; Yilmaz, R.; Akyol, S.; Aslan, M.; Erel, O. Paraoxonase and arylesterase activities in untreated dipper and non-dipper hypertensive patients (2008), Clin. Biochem., 41, 779-784.
[Marsillach 2008] Marsillach, J.; Mackness, B.; Mackness, M.; Riu, F.; Beltran, R.; Joven, J.; Camps, J. Immunohistochemical analysis of paraoxonases-1, 2, and 3 expression in normal mouse tissues (2008), Free Radic. Biol. Med., 45, 146-157.
[Camuzcuoglu 2009a] Camuzcuoglu, H.; Arioz, D.T.; Toy, H.; Kurt, S.; Celik, H.; Erel, O. Serum paraoxonase and arylesterase activities in patients with epithelial ovarian cancer (2009), Gynecol. Oncol., 112, 481-485.
[Park 2008] Park, Y.J.; Yoon, S.J.; Lee, H.B. A novel thermostable arylesterase from the archaeon Sulfolobus solfataricus P1: purification, characterization, and expression (2008), J. Bacteriol., 190, 8086-8095.
[Aksoy 2009] Aksoy, H.; Aksoy, A.N.; Ozkan, A.; Polat, H. Serum lipid profile, oxidative status, and paraoxonase 1 activity in hyperemesis gravidarum (2009), J. Clin. Lab. Anal., 23, 105-109.
[Hu 2009] Hu, X.; Jiang, X.; Lenz, D.E.; Cerasoli, D.M.; Wallqvist, A. In silico analyses of substrate interactions with human serum paraoxonase 1 (2009), Proteins, 75, 486-498.
[Ashani 2010] Ashani, Y.; Gupta, R.D.; Goldsmith, M.; Silman, I.; Sussman, J.L.; Tawfik, D.S.; Leader, H. Stereo-specific synthesis of analogs of nerve agents and their utilization for selection and characterization of paraoxonase (PON1) catalytic scavengers (2010), Chem. Biol. Interact., 187, 362-369.
[Tsai 2010] Tsai, P.C.; Bigley, A.; Li, Y.; Ghanem, E.; Cadieux, C.L.; Kasten, S.A.; Reeves, T.E.; Cerasoli, D.M.; Raushel, F.M. Stereoselective hydrolysis of organophosphate nerve agents by the bacterial phosphotriesterase (2010), Biochemistry, 49, 7978-7987.
[Schofield 2010] Schofield, D.A.; Dinovo, A.A. Generation of a mutagenized organophosphorus hydrolase for the biodegradation of the organophosphate pesticides malathion and demeton-S (2010), J. Appl. Microbiol., 109, 548-557.
[Hiblot 2012a] Hiblot, J.; Gotthard, G.; Chabriere, E.; Elias, M. Structural and enzymatic characterization of the lactonase SisLac from Sulfolobus islandicus (2012), PLoS One, 7, e47028.
[Jeong 2014] Jeong, Y.S.; Choi, J.M.; Kyeong, H.H.; Choi, J.Y.; Kim, E.J.; Kim, H.S. Rational design of organophosphorus hydrolase with high catalytic efficiency for detoxifying a V-type nerve agent (2014), Biochem. Biophys. Res. Commun., 449, 263-267.
[Bajaj 2014] Bajaj, P.; Aggarwal, G.; Tripathy, R.K.; Pande, A.H. Interplay between amino acid residues at positions 192 and 115 in modulating hydrolytic activities of human paraoxonase 1 (2014), Biochimie, 105, 202-210.
[Tekin Koruk 2012] Tekin Koruk, S.; Aksoy, N.; Hamidanoglu, M.; Karsen, H.; Unlu, S.; Bilinc, H. The activity of paraoxonase and arylesterase in patients with osteomyelitis (2012), Scand. J. Clin. Lab. Invest., 72, 513-517.
[Abulimite 2015] Abulimite, Z.; Mu, X.; Xiao, S.; Liu, M.; Li, Q.; Chen, G. New chemiluminescent substrates of paraoxonase 1 with improved specificity synthesis and properties (2015), Appl. Biochem. Biotechnol., 176, 301-316 .
[Tripathy 2017] Tripathy, R.K.; Aggarwal, G.; Bajaj, P.; Kathuria, D.; Bharatam, P.V.; Pande, A.H. Towards understanding the catalytic mechanism of human paraoxonase 1 experimental and in silico mutagenesis studies (2017), Appl. Biochem. Biotechnol., 182, 1642-1662 .
[Lyagin 2016] Lyagin, I.V.; Andrianova, M.S.; Efremenko, E.N. Extensive hydrolysis of phosphonates as unexpected behaviour of the known His6-organophosphorus hydrolase (2016), Appl. Microbiol. Biotechnol., 100, 5829-5838 .
[Goldsmith 2016] Goldsmith, M.; Eckstein, S.; Ashani, Y.; Greisen, P.; Leader, H.; Sussman, J.L.; Aggarwal, N.; Ovchinnikov, S.; Tawfik, D.S.; Baker, D.; Thiermann, H.; Worek, F. Catalytic efficiencies of directly evolved phosphotriesterase variants with structurally different organophosphorus compounds in vitro (2016), Arch. Toxicol., 90, 2711-2724 .
[Bigley 2015] Bigley, A.N.; Mabanglo, M.F.; Harvey, S.P.; Raushel, F.M. Variants of phosphotriesterase for the enhanced detoxification of the chemical warfare agent VR (2015), Biochemistry, 54, 5502-5512 .
[Mabbitt 2016] Mabbitt, P.D.; Correy, G.J.; Meirelles, T.; Fraser, N.J.; Coote, M.L.; Jackson, C.J. Conformational disorganization within the active site of a recently evolved organophosphate hydrolase limits its catalytic efficiency (2016), Biochemistry, 55, 1408-1417 .
[Falahati-Pour 2016] Falahati-Pour, S.K.; Lotfi, A.S.; Ahmadian, G.; Baghizadeh, A.; Behroozi, R.; Haghighi, F. High-level extracellular secretion of organophosphorous hydrolase of Flavobacterium sp. in Escherichia coli BL21(DE3)pLysS (2016), Biotechnol. Appl. Biochem., 63, 870-876 .
[Del Giudice 2016] Del Giudice, I.; Coppolecchia, R.; Merone, L.; Porzio, E.; Carusone, T.M.; Mandrich, L.; Worek, F.; Manco, G. An efficient thermostable organophosphate hydrolase and its application in pesticide decontamination (2016), Biotechnol. Bioeng., 113, 724-734 .
[Restaino 2018] Restaino, O.F.; Borzacchiello, M.G.; Scognamiglio, I.; Fedele, L.; Alfano, A.; Porzio, E.; Manco, G.; De Rosa, M.; Schiraldi, C. High yield production and purification of two recombinant thermostable phosphotriesterase-like lactonases from Sulfolobus acidocaldarius and Sulfolobus solfataricus useful as bioremediation tools and bioscavengers (2018), BMC Biotechnol., 18, 18 .
[Ashani 2016] Ashani, Y.; Leader, H.; Aggarwal, N.; Silman, I.; Worek, F.; Sussman, J.L.; Goldsmith, M. Invitro evaluation of the catalytic activity of paraoxonases and phosphotriesterases predicts the enzyme circulatory levels required for invivo protection against organophosphate intoxications (2016), Chem. Biol. Interact., 259, 252-256 .
[Cebi 2015] Cebi, A.; Akgun, E.; Esen, R.; Demir, H.; Cifci, A. The activities of serum paraoxonase and arylesterase and lipid profile in acute myeloid leukemia preliminary results (2015), Eur. Rev. Med. Pharmacol. Sci., 19, 4590-4594 .
[Gudla 2019] Gudla, R.; Konduru, G.V.; Adimurty, N.H.; Siddavattam, D. Organophosphate hydrolase interacts with Ton components and is targeted to the membrane only in the presence of the ExbB/ExbD complex (2019), FEBS Lett., 593, 581-593 .
[Blaha-Nelson 2017] Blaha-Nelson, D.; Krueger, D.M.; Szeler, K.; Ben-David, M.; Kamerlin, S.C. Active site hydrophobicity and the convergent evolution of paraoxonase activity in structurally divergent enzymes the case of serum paraoxonase 1 (2017), J. Am. Chem. Soc., 139, 1155-1167 .
[Parthasarathy 2016] Parthasarathy, S.; Parapatla, H.; Nandavaram, A.; Palmer, T.; Siddavattam, D. Organophosphate hydrolase is a lipoprotein and interacts with Pi-specific transport system to facilitate growth of Brevundimonas diminuta using OP insecticide as source of Phosphate (2016), J. Biol. Chem., 291, 7774-7785 .
[Farnoosh 2016] Farnoosh, G.; Khajeh, K.; Latifi, A.M.; Aghamollaei, H. Engineering and introduction of de novo disulphide bridges in organophosphorus hydrolase enzyme for thermostability improvement (2016), J. Biosci., 41, 577-588 .
[Zhang 2018a] Zhang, H.; Yang, L.; Ma, Y.Y.; Zhu, C.; Lin, S.; Liao, R.Z. Theoretical studies on catalysis mechanisms of serum paraoxonase 1 and phosphotriesterase diisopropyl fluorophosphatase suggest the alteration of substrate preference from paraoxonase to DFP (2018), Molecules, 23, 1660.
[Aggarwal 2016] Aggarwal, G.; Prajapati, R.; Tripathy, R.K.; Bajaj, P.; Iyengar, A.R.; Sangamwar, A.T.; Pande, A.H. Toward understanding the catalytic mechanism of human paraoxonase 1 site-specific mutagenesis at position 192 (2016), PLoS ONE, 11, e0147999 .
[Bajaj 2015] Bajaj, P.; Tripathy, R.K.; Aggarwal, G.; Pande, A.H. Expression and purification of biologically active recombinant human paraoxonase 1 from inclusion bodies of Escherichia coli (2015), Protein Expr. Purif., 115, 95-101 .
[Yun 2017] Yun, H.; Yu, J.; Kim, S.; Lee, N.; Lee, J.; Lee, S.; Kim, N.D.; Yu, C.; Rho, J. Expression and purification of biologically active recombinant human paraoxonase 1 from a Drosophila S2 stable cell line (2017), Protein Expr. Purif., 131, 34-41 .
[Jacquet 2017] Jacquet, P.; Hiblot, J.; Daude, D.; Bergonzi, C.; Gotthard, G.; Armstrong, N.; Chabriere, E.; Elias, M. Rational engineering of a native hyperthermostable lactonase into a broad spectrum phosphotriesterase (2017), Sci. Rep., 7, 16745 .
[Zhang 2018b] Zhang, H.; Yang, L.; Ma, Y.Y.; Zhu, C.; Lin, S.; Liao, R.Z. Theoretical studies on catalysis mechanisms of serum paraoxonase 1 and phosphotriesterase diisopropyl fluorophosphatase suggest the alteration of substrate preference from paraoxonase to DFP (2018), Molecules, 23, E1660 .